Pathway figure: CRISPR/Cas9-based approaches for modeling kidney disease
Paper: Modeling epigenetic modifications in renal development and disease with organoids and genome editing. Carmen Hurtado del Pozo, et al. Dis Model Mech. 2018 Nov 1;11(11):dmm035048. PMC6262817, F3

Caption: CRISPR/Cas9-based approaches for modeling kidney disease. (A) CRISPR/Cas9-based genome editing. CRISPR/Cas9 genome editing requires two components for sequence-specific DNA cleavage: a single-guide RNA (sgRNA) targeted to the genomic locus of interest and the RNA-guided Cas9 endonuclease. In the presence of an sgRNA, the Cas9 endonuclease homes in on the target sequence and induces a double-stranded break (DSB) directly upstream of a protospacer-adjacent-motif (PAM) sequence. The DSB is repaired by cell-endogenous mechanisms, either the non-homologous end joining (NHEJ) or homology-directed repair pathways (HDR). NHEJ does not require a donor template and creates insertion or deletion mutations that usually produce knockout phenotypes. The HDR pathway allows precise modifications of the genome in the presence of a donor template to generate knock-in phenotypes. (B) dCas9 systems for epigenetic editing. dCas9 can be fused to histone modifiers, such as the histone acetyltransferase p300, which specifically acetylates histones near the target DNA sequence, activating gene expression (), or the histone demethylase Lsd1 (). Additionally, dCas9 fusion systems can also modulate DNA methylation levels with DNMT3A or TET1 (). Acetyl groups are indicated as 'AC'; methyl groups are indicated as ‘me’.
